Organism: Burkholderia pseudomallei (strain 1106a)

Sub-pathway: CO(2) and NH(3) from urea (urease route)
Step 1 of 1: Urease subunit gamma, gene ureA (BURPS1106A_3110), UniProt A3NYC7, EC 3.5.1.5
  urea + 2 H2O + H(+) = hydrogencarbonate + 2 NH4(+) [RHEA:20557]
  Location: Cytoplasm
  Evidence for the pathway: by sequence model
Step 1 of 1: Urease subunit beta, gene ureB (BURPS1106A_3111), UniProt A3NYC8, EC 3.5.1.5
  urea + 2 H2O + H(+) = hydrogencarbonate + 2 NH4(+) [RHEA:20557]
  Location: Cytoplasm
  Evidence for the pathway: by sequence model
Step 1 of 1: Urease subunit alpha, gene ureC (BURPS1106A_3112), UniProt A3NYC9, EC 3.5.1.5
  urea + 2 H2O + H(+) = hydrogencarbonate + 2 NH4(+) [RHEA:20557]
  Cofactors: Ni cation
  Location: Cytoplasm
  Evidence for the pathway: by sequence model

Pathway: urea degradation (nitrogen metabolism) in Burkholderia pseudomallei (strain 1106a).
